OptFlux repository model iAbaylyiV4: L-glutamate biosynthesis III
Organism: Acinetobacter baylyi ADP1
1 reaction and 2 genes.
The model file names no subsystems; reactions are grouped by the subsystem or pathway that their identifiers have in BiGG, VMH, KEGG or MetaCyc, so a group may be only a fragment of its pathway.

1. glutamate dehydrogenase (nadp+) (GLUTDEHYD-RXN)
   l-glutamate + nadp + h2o ⇌ nh4+ + 2-oxoglutarate + nadph  (cytosol)
   Genes: gdhA [ACIAD1110] or ACIAD_RS12185 [ACIAD2680]